Pathway figure: Stress response pathway of S
Paper: MAP Kinase Pathways in the Yeast Saccharomyces cerevisiae. Michael C. Gustin, et al. Microbiol Mol Biol Rev. 1998 Dec;62(4):1264-1300. PMC98946, F7
Text mining of the figure suggests these Homo sapiens genes: ATF1, RP9, MAPK12, MAPK14, MAPK1, MAPK3, MAPK8, MAPK11, MAPK9, MAPK10, MAPK13, MAP2K2, MAP2K1, MAP3K1

Caption: Stress response pathway of S. pombe. Multiple stress signals activate the pathway, but the sensors for those signals have not yet been identified.
